1-octen-3-ol
Drosophila melanogaster, Comparative Toxicogenomics Database, MeSH C038844

Interactions in context:
- [Volatile Organic Compounds results in increased abundance of 1-octen-3-ol] which results in decreased activity of CAT protein (PMID 32890927)
- [Volatile Organic Compounds results in increased abundance of 1-octen-3-ol] which results in increased phosphorylation of MAPK1 protein (PMID 32890927)
- [Volatile Organic Compounds results in increased abundance of 1-octen-3-ol] which results in increased phosphorylation of MAPK3 protein (PMID 32890927)
- [Volatile Organic Compounds results in increased abundance of 1-octen-3-ol] which results in decreased expression of P38C mRNA (PMID 32890927)
- [Volatile Organic Compounds results in increased abundance of 1-octen-3-ol] which results in increased expression of P53 mRNA (PMID 32890927)

Effects on cell and tissue processes:
- [Volatile Organic Compounds results in increased abundance of 1-octen-3-ol] which results in increased cysteine-type endopeptidase activity, in Body Regions (PMID 32890927)
- [Volatile Organic Compounds results in increased abundance of 1-octen-3-ol] which results in increased detection of oxidative stress, in Body Regions (PMID 32890927)
- [[Volatile Organic Compounds results in increased abundance of 1-octen-3-ol] which results in increased detection of oxidative stress] which results in increased abundance of Nitrites, in Body Regions (PMID 32890927)
- [Volatile Organic Compounds results in increased abundance of 1-octen-3-ol] which results in decreased locomotion involved in locomotory behavior (PMID 32890927)
- [Volatile Organic Compounds results in increased abundance of 1-octen-3-ol] which results in decreased mitochondrion organization, in Mitochondria (PMID 32890927)
- [Volatile Organic Compounds results in increased abundance of 1-octen-3-ol] which affects regulation of oxidative phosphorylation, in Mitochondria (PMID 32890927)
- [Volatile Organic Compounds results in increased abundance of 1-octen-3-ol] which results in increased superoxide dismutase activity, in Body Regions (PMID 32890927)
